Organism: Homo sapiens
Type: enzyme
General function: Inorganic ion transport and metabolism
Specific function: Does not have a catalytic activity
Domains: Carb_anhydrase (PF00194)

## Associated metabolites
Zonisamide (PMID 19703035, 18537527, 18782051, 17762320, 17582922)

## References
PMID 14702039, PMID 15489334, PMID 17081983, PMID 11230166, PMID 12975309, PMID 11311946, PMID 9921901

Protein: Carbonic anhydrase-related protein 10 (gene CA10, UniProt Q9NS85, HMDBP02477, locus 17q21.33); also called CA-RP X, CARP X, Carbonic anhydrase-related protein X, Cerebral protein 15